Olfr711 (MGI:MGI:3030545)
Organism: Mus musculus
Type: Gene Ontology causal activity model

Annotated activities:
- Or6b6 acts causally upstream of or within G protein-coupled receptor signaling pathway [sequence alignment: PMID 14611657]
- Or6b6 acts causally upstream of or within sensory perception of smell [sequence alignment: PMID 14611657]
- Or6b6 has olfactory receptor activity [sequence alignment: PMID 14611657]
Other statements:
- Or6b6 (located in membrane) [sequence alignment: PMID 14611657]